KIR2DL4: innate immunity interactions
Curated in InnateDB. Organism: Homo sapiens.

ATF1 physically associates with KIR2DL4 promoter (physical association; KIR2DL4 DNA). electrophoretic mobility supershift assay, natural killer cell, acute lymphoblastic leukemia cell line, PMID 22467658
CREB1 physically associates with KIR2DL4 promoter (physical association; KIR2DL4 DNA). electrophoretic mobility supershift assay, natural killer cell, acute lymphoblastic leukemia cell line, PMID 22467658
ETS1 physically associates with KIR2DL4 (physical association; ETS1 DNA, KIR2DL4 DNA). chromatin immunoprecipitation assay, mononuclear cell, peripheral blood, PMID 18945643
ETS1 physically associates with KIR2DL4 promoter (physical association; ETS1 DNA, KIR2DL4 DNA). chromatin immunoprecipitation assay, natural killer cell, lymphoma cell line, PMID 22467658
KIR2DL4 forms a complex with PRKDC, KRT2, HNRNPA2B1, and KRT1 (complex assembly; KIR2DL4 DNA). tandem affinity purification, epithelial cell, embryonic kidney cell line, PMID 20179272
KIR2DL4 physically associates with FCER1G (physical association; KIR2DL4 DNA). anti tag coimmunoprecipitation, B cell, Burkitt lymphoma cell line, PMID 18292514; anti bait coimmunoprecipitation, natural killer cell, PMID 15778339
KIR2DL4 physically associates with HLA-G (physical association; KIR2DL4 DNA). pull down, lymphocyte, chronic myeloid leukemia cell line, PMID 16487070
KIR2DL4 physically associates with PRKDC (physical association; KIR2DL4 DNA). anti bait coimmunoprecipitation, natural killer cell, peripheral blood, PMID 20179272
KIR2DL4 physically associates with RNF216 (physical association; KIR2DL4 DNA). anti bait coimmunoprecipitation, epithelial cell, embryonic kidney cell line, PMID 21270397
KIR2DL4 physically associates with RNF216 (physical association; KIR2DL4 DNA). two hybrid, PMID 21270397
RUNX1 physically associates with KIR2DL4 (physical association; RUNX1 DNA, KIR2DL4 DNA). chromatin immunoprecipitation assay, mononuclear cell, peripheral blood, PMID 18945643
RUNX2 physically associates with KIR2DL4 promoter (physical association; KIR2DL4 DNA). electrophoretic mobility supershift assay, natural killer cell, acute lymphoblastic leukemia cell line, PMID 22467658
RUNX3 physically associates with KIR2DL4 (physical association; RUNX3 DNA, KIR2DL4 DNA). electrophoretic mobility supershift assay, natural killer cell, peripheral blood mononuclear cell, PMID 15778373
RUNX3 physically associates with KIR2DL4 promoter (physical association; RUNX3 DNA, KIR2DL4 DNA). electrophoretic mobility supershift assay, natural killer cell, acute lymphoblastic leukemia cell line, PMID 22467658
SP1 physically associates with KIR2DL4 (physical association; KIR2DL4 DNA). chromatin immunoprecipitation assay, mononuclear cell, peripheral blood, PMID 18945643